Kdm4dl (MGI:MGI:3644125)
GO-CAM causal activity model. Organism: Mus musculus.

Annotated activities:
- Kdm4dl has histone demethylase activity [direct assay: PMID 23451023]
- Kdm4dl acts causally upstream of or within blastocyst development [mutant phenotype: PMID 32461551]
- Kdm4dl acts causally upstream of or within obsolete histone lysine demethylation [direct assay: PMID 23451023]
Other statements:
- Kdm4dl (located in nucleus) [curator inference: PMID 23451023]